A biosynthetic gene cluster
Organism: Aspergillus nidulans (NCBI taxon 162425)
Biosynthetic class: PKS
Locus: U34740.1
Annotation: completeness unknown, quality questionable.

Genes, in cluster order
stcA (AAC49191.1; 2181 aa, - strand): putative polyketide synthase. predicted role: biosynthetic; domain order SAT - PKS_KS(Iterative-KS) - PKS_AT - PT - PP-binding - PP-binding - Thioesterase
stcB (AAC49192.1; 435 aa, + strand): putative p450 monooxygenase. predicted role: biosynthetic, additional; domains p450
stcC (AAC49193.1; 311 aa, - strand): putative peroxidase
stcE (AAC49194.1; 260 aa, + strand): putative ketoreductase
aflR (AAC49195.1; 433 aa, - strand): pathway specific transcription factor
stcF (AAC49196.1; 506 aa, - strand): putative p450 monooxygenase. predicted role: biosynthetic, additional; domains p450
stcI (AAC49197.1; 286 aa, + strand): putative lipase/esterase. predicted role: biosynthetic, additional
stcJ (AAC49198.1; 1559 aa, - strand): putative fatty acid synthase alpha. predicted role: biosynthetic, additional; domain order PKS_KS(Iterative-KS) - ACPS
stcK (AAC49199.1; 1914 aa, + strand): putative fatty acid synthase beta subunit. predicted role: biosynthetic, additional; domain order PKS_AT
stcL (AAC49200.1; 500 aa, - strand): putative p450 monooxygenase. predicted role: biosynthetic, additional; domains p450
stcO (AAC49201.1; 297 aa, - strand)
stcQ (AAC49202.1; 274 aa, - strand)
stcS (AAC49203.1; 505 aa, - strand): putative p450 monooxygenase. predicted role: biosynthetic, additional; domains p450
stcT (AAC49204.1; 215 aa, + strand): putative translation elongation factor 1 gamma. predicted role: biosynthetic, additional; domains GST_N_3, GST_C
stcU (AAC49205.1; 264 aa, - strand): putative ketoreductase. predicted role: biosynthetic, additional; domain order PKS_KR
stcV (AAC49206.1; 387 aa, - strand): putative dehydrogenase. predicted role: biosynthetic, additional
stcW (AAC49207.1; 488 aa, + strand): putative FAD-containing monooxygenase. predicted role: other

References: PMID 8643646, PMID 7486998

This cluster makes sterigmatocystin (MIBiG BGC0000152).

Compounds
sterigmatocystin: C18H12O6, 324.0634 Da; SMILES COC1=C2C(=C3[C@@H]4C=CO[C@@H]4OC3=C1)OC5=C(C2=O)C(=CC=C5)O; database ids pubchem:5280389